melatonin
Type: small molecule
Organism: Homo sapiens
Identifier: CHEBI:16796

Targets:
1. melatonin (small molecule) up-regulates the activity of MTNR1A by chemical activation. PMID 31160049
2. melatonin (small molecule) up-regulates the activity of MTNR1B by chemical activation. PMID 31160049